Pathway: hydrogen sulfide biosynthesis
Organism: Saccharomyces pastorianus (Lager yeast) (Saccharomyces cerevisiae x Saccharomyces eubayanus)

Class: Sulfur metabolism

Sub-pathway: sulfite from sulfate
Step 2 of 3: Adenylyl-sulfate kinase, gene MET14, UniProt Q9C2Y6, EC 2.7.1.25
  adenosine 5'-phosphosulfate + ATP = 3'-phosphoadenylyl sulfate + ADP + H(+) [RHEA:24152]
